Duality of Caspases in Cancer, as Told through the Fly
The Duality of Caspases in Cancer, as Told through the Fly. Caitlin Hounsell, et al. Int J Mol Sci. 2021 Aug;22(16):8927. PMC8396359, F1

The core apoptosis pathway in mammals and Drosophila. During activation of the intrinsic apoptosis pathway in mammalian cells, apoptotic stimuli cause expression of pro-apoptotic BCL-2 family members resulting in the perturbation of the mitochondrial outer membrane and release of small molecules including cytochrome c, Omi/HtrA2 and Smac/DIABLO. Cytochrome c binds to Apaf-1 forming the apoptosome which recruits the pro-caspase-9 leading to its activation. Meanwhile, Omi/HtrA2 and Smac/DIABLO act as IAP antagonists to free caspases from the inhibition of apoptotic proteins such as XIAP. Active caspase-9 cleaves and activates caspase-3 and -7, allowing execution of apoptosis. The mammalian extrinsic apoptosis pathway is activated upon ligand binding to death receptor, e.g., Fas. Adaptor protein FADD recruitment to Fas forms the death-inducing signalling complex (DISC) which binds and activates caspase-8. Active caspase-8 cleaves and activates caspase-3 and caspase-7, allowing execution of apoptosis. In the intrinsic apoptosis pathway in Drosophila, apoptotic stimuli activate expression of pro-apoptotic proteins such as Reaper, Hid and Grim which need to localise to the mitochondria to become fully activated. These pro-apoptotic proteins release caspases from DIAP1 held inhibition. The initiator caspase Dronc then associates with the scaffold protein Dark to form an apoptosome-like complex. Active Dronc cleaves executioner caspases, DrICE and Dcp-1, which bring about apoptosis. The Drosophila extrinsic apoptosis pathway is activated by binding of Eiger to the death receptors Wengen or Grindelwald, resulting in activation of the JNK signalling pathway. Active JNK signalling induces expression of pro-apoptotic proteins, Hid and Reaper. The evolutionarily conserved core components in the apoptosis pathway are highlighted with the dashed line boxes.

Candidate Drosophila melanogaster genes, from OCR of the figure and alias matching: Fadd, tap, grim, hid, Drice
Candidate Mus musculus genes, from OCR of the figure and alias matching: Fasl, Fadd, Xiap
